MNXR154620: Efflux of AM1c-cyclosporine into hepatic vein

Reaction: cyclosporin A metabolite M18 (MNXM744611) [side 1] = cyclosporin A metabolite M18 (MNXM744611) [side 2]
Mass and charge balanced. Transport between compartments.
Compounds:
- cyclosporin A metabolite M18 (MNXM744611; chebi:140175), C62H111N11O13, charge 0, SMILES CC[C@@H]1NC(=O)[C@H]([C@@H]2OC(CCO)C[C@H]2C)N(C)C(=O)[C@H](C(C)C)N(C)C(=O)[C@H](CC(C)C)N(C)C(=O)[C@H](CC(C)C)N(C)C(=O)[C@@H](C)NC(=O)[C@H](C)NC(=O)[C@H](CC(C)C)N(C)C(=O)[C@H](C(C)C)NC(=O)[C@H](CC(C)C)N(C)C(=O)CN(C)C1=O

The same reaction in each source database:
- BiGG AM1CCSitr: AM1c (cyclosporine) [cytosol] = AM1c (cyclosporine) [endoplasmic reticulum]
- BiGG AM1CCStev (Efflux of AM1c-cyclosporine into hepatic vein): AM1c (cyclosporine) [extracellular] = AM1c (cyclosporine) [cytosol]
- BiGG EX_am1ccs_e (Exchange reaction for AM1c-cyclosporine in hepatic vein): AM1c (cyclosporine) [model boundary] = AM1c (cyclosporine) [extracellular]
- VMH AM1CCSitr: AM1c (cyclosporine) [endoplasmic reticulum] => AM1c (cyclosporine) [cytosol]
- VMH AM1CCSte: AM1c (cyclosporine) [cytosol] => AM1c (cyclosporine) [extracellular]
- VMH AM1CCStepp: AM1c (cyclosporine) [cytosol] => AM1c (cyclosporine) [periplasm]
- VMH AM1CCStev: AM1c (cyclosporine) [cytosol] => AM1c (cyclosporine) [extracellular]
- VMH AM1CCStex: AM1c (cyclosporine) [extracellular] => AM1c (cyclosporine) [periplasm]
